MNXR137909: Isomaltose 6-alpha-D-glucanohydrolase

Reaction: isomaltose (MNXM1107787) + H2O (WATER) = D-glucose (MNXM1364061)
Not balanced or not checked.
Compounds:
- isomaltose (MNXM1107787; chebi:28189), C12H22O11, charge 0, SMILES OC[C@H]1O[C@H](OC[C@H]2OC(O)[C@H](O)[C@@H](O)[C@@H]2O)[C@H](O)[C@@H](O)[C@@H]1O
- H2O (WATER; mnx:WATER), H2O, charge 0, SMILES [H]O[H]
- D-glucose (MNXM1364061; chebi:4167), C6H12O6, charge 0, SMILES OC[C@H]1OC(O)[C@H](O)[C@@H](O)[C@@H]1O
EC numbers: 3.2.1.10 (oligo-1,6-glucosidase)

The same reaction in each source database:
- ModelSEED rxn14329 (Isomaltose 6-alpha-D-glucanohydrolase; R01718): H2O + Brachiose = D-Glucose
